Left side:
- 2 x 1'-[1,2-di-(9Z-octadecenoyl)-sn-glycero-3-phospho]-3'-[1-(9Z-octadecenoyl)-sn-glycero-3-phospho]-glycerol [trioleoyl 2-monolysocardiolipin(2−)]: CHEBI:77259; formula C63H116O16P2, charge -2; SMILES CCCCCCCC/C=C\CCCCCCCC(=O)OC[C@@H](O)COP(=O)([O-])OCC(O)COP(=O)([O-])OC[C@@H](COC(=O)CCCCCCC/C=C\CCCCCCCC)OC(=O)CCCCCCC/C=C\CCCCCCCC
Right side:
- 1',3'-bis-[1-(9Z-octadecenoyl)-sn-glycero-3-phospho]-glycerol [1,1'-dioleyl 2,2'-dilysocardiolipin(2−)]: CHEBI:77256; formula C45H84O15P2, charge -2; SMILES CCCCCCCC/C=C\CCCCCCCC(=O)OC[C@@H](O)COP(=O)([O-])OCC(O)COP(=O)([O-])OC[C@H](O)COC(=O)CCCCCCC/C=C\CCCCCCCC
- 1',3'-bis[1,2-di-(9Z-octadecenoyl)-sn-glycero-3-phospho]-glycerol [tetraoleoyl cardiolipin(2−)]: CHEBI:77253; formula C81H148O17P2, charge -2; SMILES CCCCCCCC/C=C\CCCCCCCC(=O)OC[C@H](COP(=O)([O-])OCC(O)COP(=O)([O-])OC[C@@H](COC(=O)CCCCCCC/C=C\CCCCCCCC)OC(=O)CCCCCCC/C=C\CCCCCCCC)OC(=O)CCCCCCC/C=C\CCCCCCCC
Reaction SMILES (left to right): CCCCCCCC/C=C\CCCCCCCC(=O)OC[C@@H](O)COP(=O)([O-])OCC(O)COP(=O)([O-])OC[C@@H](COC(=O)CCCCCCC/C=C\CCCCCCCC)OC(=O)CCCCCCC/C=C\CCCCCCCC.CCCCCCCC/C=C\CCCCCCCC(=O)OC[C@@H](O)COP(=O)([O-])OCC(O)COP(=O)([O-])OC[C@@H](COC(=O)CCCCCCC/C=C\CCCCCCCC)OC(=O)CCCCCCC/C=C\CCCCCCCC>>CCCCCCCC/C=C\CCCCCCCC(=O)OC[C@@H](O)COP(=O)([O-])OCC(O)COP(=O)([O-])OC[C@H](O)COC(=O)CCCCCCC/C=C\CCCCCCCC.CCCCCCCC/C=C\CCCCCCCC(=O)OC[C@H](COP(=O)([O-])OCC(O)COP(=O)([O-])OC[C@@H](COC(=O)CCCCCCC/C=C\CCCCCCCC)OC(=O)CCCCCCC/C=C\CCCCCCCC)OC(=O)CCCCCCC/C=C\CCCCCCCC
Status: approved, chemically balanced.

Enzymes curated in Swiss-Prot (1 proteins, 1 organisms):
- Saccharomyces cerevisiae (strain ATCC 204508 / S288c) (Baker's yeast): TAZ1, Tafazzin (Q06510; physiological direction left-to-right; experimental; PMID:29091407)

Literature: PMID:29091407

These participants make up RHEA:67784: 2 1'-[1,2-di-(9Z-octadecenoyl)-sn-glycero-3-phospho]-3'-[1-(9Z-octadecenoyl)-sn-glycero-3-phospho]-glycerol = 1',3'-bis-[1-(9Z-octadecenoyl)-sn-glycero-3-phospho]-glycerol + 1',3'-bis[1,2-di-(9Z-octadecenoyl)-sn-glycero-3-phospho]-glycerol
Specific form of: 2 1'-[1,2-diacyl-sn-glycero-3-phospho],3'-[1-acyl-sn-glycero-3-phospho]-glycerol = 1',3'-bis-[1-acyl-sn-glycero-3-phospho]-glycerol + a cardiolipin (RHEA:67788)
